Pathway figure: Proposed model for LjCIPK1-mediated salt tolerance in L
Paper: LjCIPK1: a CBL-interacting protein kinase from L. japonica, confers tolerance to salt in Arabidopsis. Luyao Huang, et al. Front Plant Sci. 2026 Apr 29;17(NA). PMC13167526, F7

Caption: A proposed model for LjCIPK1-mediated salt tolerance in L. japonica. Salt stress triggers cytosolic Ca²+ signaling, which is decoded by LjCBL1/3/6 to recruit and activate LjCIPK1. The activated LjCIPK1 functions in both the cytoplasm and the nucleus to regulate parallel pathways: (1) LjCIPK1 activates the putative vacuolar transporter LjNHX3, promoting Na+ sequestration into the vacuole to reduce cytoplasmic Na+ toxicity. (2) LjCIPK1 interacts with diverse stress regulators, including MYB42, AIP1, UGT75B1, and KINB2 to enhance salt tolerance. (3) LjCIPK1 promotes the expression of flavonoid biosynthetic genes, leading to accumulated flavonoids and enhanced ROS scavenging
